Organism: Homo sapiens

Regulation collected from pathway and interaction resources:
- TPH1 (Tryptophan 5-hydroxylase 1) activates [this gene product] [CellTalkDB, Fantom5, HPMR, Wang, iTALK; PMID 32196115, 10953292]
- SLC18A1+TPH1 complex acts on [this gene product] [CellChatDB, CellPhoneDB; PMID 23328530]
- SLC18A1+TPH2 complex acts on [this gene product] [CellChatDB, CellPhoneDB; PMID 23328530]
- SLC18A2+TPH1 complex acts on [this gene product] [CellChatDB, CellPhoneDB; PMID 23328530]
- SLC18A2+TPH2 complex acts on [this gene product] [CellChatDB, CellPhoneDB; PMID 23328530]
- SLC6A4+TPH1 complex acts on [this gene product] [CellChatDB, CellPhoneDB; PMID 23328530]
- SLC6A4+TPH2 complex acts on [this gene product] [CellChatDB, CellPhoneDB; PMID 23328530]
- Signalling regulators without a cited paper, each acts on [this gene product]: DDC [CellChatDB, CellPhoneDB]
- AR (Androgen receptor) regulates transcription of [this gene product] [HTRIdb; PMID 20610535]
- FOXP3 (Forkhead box protein P3) regulates transcription of [this gene product] [HTRIdb; PMID 20554955]
- 5202 acts on [this gene product] [Guide2Pharma; PMID 11104741, 12954071, 15322733, 15466450, 8078486]
- Binding partners, no direction known: MPDZ [DOMINO, SPIKE; PMID 11150294]

Intercellular roles and location: cell surface, extracellular, intracellular, plasma membrane, plasma membrane transmembrane, receptor, transmembrane

Target: HTR2B
Identifier: P41595
Protein name: 5-hydroxytryptamine receptor 2B